iSB619: Transport
Organism: Staphylococcus aureus subsp. aureus N315
86 reactions and 114 genes.

- CO2 [extracellular space] <-> CO2 [cytosol]. CO2 transporter via diffusion, no gene assigned. MetaNetX MNXR96810.
- Cytosine [extracellular space] + H+ [extracellular space] -> Cytosine [cytosol] + H+ [cytosol]. Cytosine transport in via proton symport, no gene assigned. Rhea 29937, 29935; MetaNetX MNXR96929.
- ATP [cytosol] + L-Cysteine [extracellular space] + H2O [cytosol] -> ADP [cytosol] + L-Cysteine [cytosol] + H+ [cytosol] + Phosphate [cytosol]. L-cysteine transport via ABC system (EC 3.6.3.21), no gene assigned. Rhea 32798, 32796; MetaNetX MNXR97025.
- H+ [extracellular space] + D-Lactate [extracellular space] <-> H+ [cytosol] + D-Lactate [cytosol]. D lactate transport via proton symport, no gene assigned. MetaNetX MNXR97838.
- Ethanol [extracellular space] <-> Ethanol [cytosol]. Ethanol reversible transport, no gene assigned. Rhea 35269, 35267; MetaNetX MNXR97980.
- Adenosine [extracellular space] + H+ [extracellular space] -> Adenosine [cytosol] + H+ [cytosol]. Adenosine transport in via proton symport, no gene assigned. Rhea 29988, 29990; MetaNetX MNXR95461.
- N-Acetylneuraminate [extracellular space] + H+ [extracellular space] -> N-Acetylneuraminate [cytosol] + H+ [cytosol]. N-acetylneuraminate proton symport, encoded by SA_RS03085. Rhea 28990, 28989; MetaNetX MNXR95291.
- Citrate-Mg [extracellular space] + H+ [extracellular space] -> Citrate-Mg [cytosol] + H+ [cytosol]. Citrate-Mg transport in via proton symport, encoded by SA_RS13805. MetaNetX MNXR96738.
- N-Acetyl-D-glucosamine [extracellular space] + Phosphoenolpyruvate [cytosol] -> N-Acetyl-D-glucosamine 6-phosphate [cytosol] + Pyruvate [cytosol]. N-Acetyl-D-glucosamine transport via PEP:Pyr PTS, encoded by SA_RS08720. MetaNetX MNXR95253.
- L-Aspartate [extracellular space] + ATP [cytosol] + H2O [cytosol] -> ADP [cytosol] + L-Aspartate [cytosol] + H+ [cytosol] + Phosphate [cytosol]. L-aspartate transport via ABC system (EC 3.6.3.21), no gene assigned. Rhea 29039, 29040; MetaNetX MNXR96103.
- Biotin [extracellular space] + H+ [extracellular space] -> Biotin [cytosol] + H+ [cytosol]. Biotin uptake, no gene assigned. MetaNetX MNXR96334.
- ATP [cytosol] + Co2+ [extracellular space] + H2O [cytosol] -> ADP [cytosol] + Co2+ [cytosol] + H+ [cytosol] + Phosphate [cytosol]. Cobalt transport via ABC system, encoded by (SA_RS05255 and SA_RS05250) or (SA_RS14170 and SA_RS14165) or (cbiO [SA_RS11625] and SA2020 and SA_RS11615). Rhea 32779, 32780; MetaNetX MNXR96862.
- 2-Oxoglutarate [cytosol] + L-Malate [extracellular space] <-> 2-Oxoglutarate [extracellular space] + L-Malate [cytosol]. Alpha ketoglutaratemalate transporter, encoded by SA_RS14220. MetaNetX MNXR95659.
- Cytidine [extracellular space] + Sodium [extracellular space] -> Cytidine [cytosol] + Sodium [cytosol]. Cytidine transport in via sodium symport, encoded by SA_RS01745 or SA_RS03445 or SA_RS02820. MetaNetX MNXR97045.
- L-Alanine [extracellular space] + ATP [cytosol] + H2O [cytosol] -> ADP [cytosol] + L-Alanine [cytosol] + H+ [cytosol] + Phosphate [cytosol]. L-alanine transport via ABC system, encoded by SA2227 and SA_RS12780 and SA_RS08555. MetaNetX MNXR95703.
- L-Alanine [extracellular space] + H+ [extracellular space] <-> L-Alanine [cytosol] + H+ [cytosol]. L alanine reversible transport via proton symport, encoded by SA_RS06765 or SA_RS04925. Rhea 29446, 29444; MetaNetX MNXR95704.
- ATP [cytosol] + Copper [cytosol] + H2O [cytosol] -> ADP [cytosol] + Copper [extracellular space] + H+ [cytosol] + Phosphate [cytosol]. Copper export via ATPase (EC 3.6.3.4), encoded by SA_RS13435. Rhea 10376, 10377; MetaNetX MNXR96950.
- Choline [extracellular space] + H+ [extracellular space] <-> Choline [cytosol] + H+ [cytosol]. Choline transport via proton symport, encoded by SA_RS13780. Rhea 28843, 28845; MetaNetX MNXR96692.
- ATP [cytosol] + Choline [extracellular space] + H2O [cytosol] -> ADP [cytosol] + Choline [cytosol] + H+ [cytosol] + Phosphate [cytosol]. Choline transport via ABC system, encoded by (SA_RS12845 and SA_RS12835 and SA_RS12840 and SA_RS12830) or (SA_RS03860 and SA_RS03855). Rhea 38715, 38718; MetaNetX MNXR96691.
- Guanine [extracellular space] + H+ [extracellular space] -> Guanine [cytosol] + H+ [cytosol]. Guanine reversible transport via proton symport, no gene assigned. MetaNetX MNXR100466.
- H+ [extracellular space] + Hexadecanoate (n-C16:0) [extracellular space] -> H+ [cytosol] + Hexadecanoate (n-C16:0) [cytosol]. Hexadecanoate transport via proton symport, no gene assigned. MetaNetX MNXR100583.
- ATP [cytosol] + H2O [cytosol] + Protoheme [extracellular space] -> ADP [cytosol] + H+ [cytosol] + Protoheme [cytosol] + Phosphate [cytosol]. Heme transport via ABC system (EC 3.6.3.41), no gene assigned. Rhea 19262, 19261; MetaNetX MNXR100597.
- ATP [cytosol] + H2O [cytosol] + L-Histidine [extracellular space] -> ADP [cytosol] + H+ [cytosol] + L-Histidine [cytosol] + Phosphate [cytosol]. L-histidine transport via ABC system (EC 3.6.3.21), no gene assigned. Rhea 29893, 29894; MetaNetX MNXR100644.
- ATP [cytosol] + H2O [cytosol] + L-Isoleucine [extracellular space] -> ADP [cytosol] + H+ [cytosol] + L-Isoleucine [cytosol] + Phosphate [cytosol]. L-isoleucine transport via ABC system, no gene assigned. Rhea 29820, 29819; MetaNetX MNXR100821.
- H+ [extracellular space] + L-Isoleucine [extracellular space] <-> H+ [cytosol] + L-Isoleucine [cytosol]. L isoleucine reversible transport via proton symport, encoded by SA_RS07035 or SA_RS01075. MetaNetX MNXR100822.
- Galactitol [extracellular space] + Phosphoenolpyruvate [cytosol] -> Galactitol 1-phosphate [cytosol] + Pyruvate [cytosol]. Galactitol transport via PEP:Pyr PTS, encoded by SA_RS01400 and SA_RS01395 and gatC [SA_RS01405]. MetaNetX MNXR100018.
- ATP [cytosol] + H2O [cytosol] + L-Leucine [extracellular space] -> ADP [cytosol] + H+ [cytosol] + L-Leucine [cytosol] + Phosphate [cytosol]. L-leucine transport via ABC system, no gene assigned. Rhea 29810, 29808; MetaNetX MNXR101054.
- H+ [extracellular space] + L-Leucine [extracellular space] <-> H+ [cytosol] + L-Leucine [cytosol]. L leucine reversible transport via proton symport, encoded by SA_RS07035 or SA_RS01075. MetaNetX MNXR101055.
- ATP [cytosol] + H2O [cytosol] + L-Methionine [extracellular space] -> ADP [cytosol] + H+ [cytosol] + L-Methionine [cytosol] + Phosphate [cytosol]. L-methionine transport via ABC system, no gene assigned. Rhea 29780, 29779; MetaNetX MNXR101489.
- L-Glutamate [extracellular space] + H+ [extracellular space] -> L-Glutamate [cytosol] + H+ [cytosol]. L glutamate transport via proton symport  reversible, encoded by SA_RS12470. MetaNetX MNXR100300.
- L-Glutamate [extracellular space] + H+ [extracellular space] <-> L-Glutamate [cytosol] + H+ [cytosol]. L glutamate transport via proton symport  reversible, encoded by SA_RS12470 or SA_RS12265. MetaNetX MNXR100300.
- ATP [cytosol] + L-Glutamate [extracellular space] + H2O [cytosol] -> ADP [cytosol] + L-Glutamate [cytosol] + H+ [cytosol] + Phosphate [cytosol]. L-glutamate transport via ABC system (EC 3.6.3.21), encoded by glnQ [SA_RS09460] and SA_RS09465. Rhea 29038, 29035; MetaNetX MNXR100299.
- Glycerol 3-phosphate [extracellular space] + Phosphate [cytosol] -> Glycerol 3-phosphate [cytosol] + Phosphate [extracellular space]. Glycerol-3-phosphate : phosphate antiporter, encoded by SA_RS01865. Rhea 29016, 29015; MetaNetX MNXR100321.
- Glycine betaine [extracellular space] + H+ [extracellular space] <-> Glycine betaine [cytosol] + H+ [cytosol]. Glycine betaine transport via proton symport, reversible, encoded by SA_RS11445 or SA_RS06725. MetaNetX MNXR100315.
- Nicotinate [extracellular space] -> Nicotinate [cytosol]. Nicotinic acid transport, no gene assigned. MetaNetX MNXR101808.
- Nicotinamide [extracellular space] -> Nicotinamide [cytosol]. Nicotinamide acid uptake, no gene assigned. MetaNetX MNXR101918.
- O2 [extracellular space] -> O2 [cytosol]. O2 transport  diffusion, no gene assigned. MetaNetX MNXR102090.
- ATP [cytosol] + H2O [cytosol] + Maltose [extracellular space] -> ADP [cytosol] + H+ [cytosol] + Maltose [cytosol] + Phosphate [cytosol]. Maltose transport via ABC system (EC 3.6.3.19), encoded by SA_RS01230 and SA_RS01225 and SA_RS01215 and SA_RS01220. Rhea 22134, 22135; MetaNetX MNXR101362.
- H+ [extracellular space] + L-Phenylalanine [extracellular space] <-> H+ [cytosol] + L-Phenylalanine [cytosol]. L phenylalanine reversible transport via proton symport, no gene assigned. Rhea 28926, 28923; MetaNetX MNXR102635.
- H+ [extracellular space] + Sodium [cytosol] -> H+ [cytosol] + Sodium [extracellular space]. Sodium proton antiporter  HNA is 11, encoded by (SA_RS03355 or SA_RS04610) and (SA_RS04625 or SA_RS03340) and (SA_RS03350 or SA_RS04615) and (SA_RS03365 or SA_RS04600) and (SA_RS03345 or SA_RS04620) and SA_RS04630 and (SA_RS04605 or SA_RS03360). Rhea 29422, 29420; MetaNetX MNXR101803.
- Lactose [extracellular space] + Phosphoenolpyruvate [cytosol] -> Lactose-6-phosphate [cytosol] + Pyruvate [cytosol]. Lactose transport via PEP:Pyr PTS, encoded by SA_RS11470 and SA_RS11475. MetaNetX MNXR101001.
- 3 H+ [extracellular space] + 2 Sodium [cytosol] -> 3 H+ [cytosol] + 2 Sodium [extracellular space]. Sodium proton antiporter (H:NA is 1.5), encoded by SA_RS12785 or SA_RS03370 or SA_RS04585. Rhea 29249, 29250; MetaNetX MNXR101914.
- H+ [extracellular space] + Sodium [cytosol] <-> H+ [cytosol] + Sodium [extracellular space]. Sodium proton antiporter  HNA is 11, encoded by SA_RS12170 or SA_RS12035. Rhea 29422, 29420; MetaNetX MNXR101803.
- 2 H+ [extracellular space] + Sodium [cytosol] -> 2 H+ [cytosol] + Sodium [extracellular space]. Sodium proton antiporter (H:NA is 2), encoded by SA_RS12785 or SA_RS03370 or SA_RS04585. Rhea 29252, 29251; MetaNetX MNXR101915.
- ATP [cytosol] + H2O [cytosol] + L-Proline [extracellular space] -> ADP [cytosol] + H+ [cytosol] + Phosphate [cytosol] + L-Proline [cytosol]. L-proline transport via ABC system, encoded by (SA_RS12845 and SA_RS12835 and SA_RS12840 and SA_RS12830) or (SA_RS03860 and SA_RS03855). Rhea 29816, 29817; MetaNetX MNXR103210.
- ATP [cytosol] + H2O [cytosol] + L-Lysine [extracellular space] -> ADP [cytosol] + H+ [cytosol] + L-Lysine [cytosol] + Phosphate [cytosol]. L-lysine transport via ABC system (EC 3.6.3.21), encoded by SA_RS06640 or SA_RS08475. Rhea 29887, 29888; MetaNetX MNXR101265.
- H+ [extracellular space] + L-Lysine [extracellular space] <-> H+ [cytosol] + L-Lysine [cytosol]. L lysine reversible transport via proton symport, encoded by SA_RS06640 or SA_RS08475. Rhea 28913, 28914; MetaNetX MNXR101266.
- ATP [cytosol] + H2O [cytosol] + Nickel [extracellular space] -> ADP [cytosol] + H+ [cytosol] + Nickel [cytosol] + Phosphate [cytosol]. Nickel transport via ABC system (EC 3.6.3.24), encoded by (SA_RS01340 and SA_RS01345 and SA_RS01335) or SA_RS14235. Rhea 15557, 15558; MetaNetX MNXR101959.
- Nitrite [cytosol] + Nitrate [extracellular space] -> Nitrite [extracellular space] + Nitrate [cytosol]. Nitrate transport in via nitrite antiport, encoded by SA_RS12490. Rhea 28746, 28743; MetaNetX MNXR101995.
- 3 Sodium [extracellular space] + Phosphate [extracellular space] <-> 3 Sodium [cytosol] + Phosphate [cytosol]. Phosphate transport in/out via three Na+ symporter, encoded by SA_RS00660. MetaNetX MNXR102874.
- ATP [cytosol] + H2O [cytosol] + Phosphate [extracellular space] -> ADP [cytosol] + H+ [cytosol] + 2 Phosphate [cytosol]. Phosphate transport via ABC system (EC 3.6.3.27), encoded by SA_RS06920 and SA_RS06930 and SA_RS06925 and SA_RS06935. Rhea 24441, 24442; MetaNetX MNXR102870.
- H+ [extracellular space] + L-Lactate [extracellular space] <-> H+ [cytosol] + L-Lactate [cytosol]. L lactate reversible transport via proton symport, encoded by SA_RS12380 or SA_RS00685. Rhea 29418, 29415; MetaNetX MNXR101277.
- Sodium [extracellular space] + L-Proline [extracellular space] -> Sodium [cytosol] + L-Proline [cytosol]. Na+/Proline-L symporter, encoded by SA_RS09865. Rhea 28968, 28969; MetaNetX MNXR103197.
- H+ [extracellular space] + Manganese [extracellular space] -> H+ [cytosol] + Manganese [cytosol]. Manganese transport in via proton symport, encoded by SA_RS05410. Rhea 29007, 29010; MetaNetX MNXR101681.
- ATP [cytosol] + H2O [cytosol] + Magnesium [extracellular space] -> ADP [cytosol] + H+ [cytosol] + Magnesium [cytosol] + Phosphate [cytosol]. Magnesium transport via ABC system (EC 3.6.3.2), encoded by SA_RS12440. Rhea 10261, 10262; MetaNetX MNXR101505.
- ATP [cytosol] + H2O [cytosol] + Molybdate [extracellular space] -> ADP [cytosol] + H+ [cytosol] + Molybdate [cytosol] + Phosphate [cytosol]. Molybdate transport via ABC system (EC 3.6.3.29), encoded by SA_RS11920 and SA_RS11925 and SA_RS11915. Rhea 22020, 22023; MetaNetX MNXR101689.
- ATP [cytosol] + H2O [cytosol] + Manganese [extracellular space] -> ADP [cytosol] + H+ [cytosol] + Manganese [cytosol] + Phosphate [cytosol]. Manganese transport via ABC system (EC 3.6.3.35), encoded by SA_RS12580 or (SA_RS07835 and SA_RS07830) or (SA_RS03380 and SA_RS03385 and SA_RS03390). Rhea 17365, 17368; MetaNetX MNXR101680.
- H+ [extracellular space] + Thymidine [extracellular space] -> H+ [cytosol] + Thymidine [cytosol]. Thymidine transport in via proton symport, no gene assigned. Rhea 29957, 29958; MetaNetX MNXR104818.
- ATP [cytosol] + H2O [cytosol] + Thiamin [extracellular space] -> ADP [cytosol] + H+ [cytosol] + Phosphate [cytosol] + Thiamin [cytosol]. Thiamine transport via ABC system, no gene assigned. MetaNetX MNXR138862.
- H+ [extracellular space] + L-Threonine [extracellular space] -> H+ [cytosol] + L-Threonine [cytosol]. L threonine reversible transport via proton symport, no gene assigned. Rhea 28886, 28885; MetaNetX MNXR104850.
- Sodium [extracellular space] + Thymidine [extracellular space] -> Sodium [cytosol] + Thymidine [cytosol]. Thymidine transport in via sodium symport, encoded by SA_RS01745 or SA_RS03445 or SA_RS02820. MetaNetX MNXR104819.
- H+ [extracellular space] + L-Tryptophan [extracellular space] <-> H+ [cytosol] + L-Tryptophan [cytosol]. L tryptophan reversible transport via proton symport, no gene assigned. Rhea 28882, 28881; MetaNetX MNXR104950.
- H+ [extracellular space] + L-Tyrosine [extracellular space] <-> H+ [cytosol] + L-Tyrosine [cytosol]. L tyrosine reversible transport via proton symport, no gene assigned. Rhea 28876, 28875; MetaNetX MNXR105003.
- ATP [cytosol] + H2O [cytosol] + L-Valine [extracellular space] -> ADP [cytosol] + H+ [cytosol] + Phosphate [cytosol] + L-Valine [cytosol]. L-valine transport via ABC system, no gene assigned. Rhea 29805, 29803; MetaNetX MNXR105187.
- H+ [extracellular space] + L-Valine [extracellular space] <-> H+ [cytosol] + L-Valine [cytosol]. L valine reversible transport via proton symport, encoded by SA_RS07035 or SA_RS01075. MetaNetX MNXR105188.
- Phosphoenolpyruvate [cytosol] + Salicin [extracellular space] -> Pyruvate [cytosol] + Salicin 6-phosphate [cytosol]. Salicin transport via PEP:Pyr PTS, encoded by SA_RS01495. MetaNetX MNXR104266.
- ATP [cytosol] + H2O [cytosol] + Spermidine [extracellular space] -> ADP [cytosol] + H+ [cytosol] + Phosphate [cytosol] + Spermidine [cytosol]. Spermidine transport via ABC system (EC 3.6.3.31), encoded by SA_RS05395 and SA_RS05385 and SA_RS05390 and SA_RS05380. Rhea 30000, 29999; MetaNetX MNXR104494.
- Sodium [extracellular space] + Uridine [extracellular space] -> Sodium [cytosol] + Uridine [cytosol]. Uridine transport in via sodium symport, encoded by SA_RS01745 or SA_RS03445 or SA_RS02820. MetaNetX MNXR105167.
- Phosphoenolpyruvate [cytosol] + Sucrose [extracellular space] -> Pyruvate [cytosol] + Sucrose 6-phosphate [cytosol]. Sucrose transport via PEP:Pyr PTS, encoded by SA_RS12445. MetaNetX MNXR104643.
- ATP [cytosol] + H2O [cytosol] + Zinc [extracellular space] -> ADP [cytosol] + H+ [cytosol] + Phosphate [cytosol] + Zinc [cytosol]. Zinc transport via ABC system (EC 3.6.3.5), encoded by SA_RS12580 or (SA_RS07835 and SA_RS07830) or (SA_RS03380 and SA_RS03385 and SA_RS03390). Rhea 29796, 29798; MetaNetX MNXR105281.
- ATP [cytosol] + Glycine [extracellular space] + H2O [cytosol] -> ADP [cytosol] + Glycine [cytosol] + H+ [cytosol] + Phosphate [cytosol]. Glycine transport via ABC system, encoded by SA2227 and SA_RS12780 and SA_RS08555. MetaNetX MNXR100367.
- ATP [cytosol] + H2O [cytosol] + L-Serine [extracellular space] -> ADP [cytosol] + H+ [cytosol] + Phosphate [cytosol] + L-Serine [cytosol]. L-serine transport via ABC system, encoded by SA2227 and SA_RS12780 and SA_RS08555. MetaNetX MNXR104351.
- D-Alanine [extracellular space] + H+ [extracellular space] <-> D-Alanine [cytosol] + H+ [cytosol]. D-alanine transport via proton symport, encoded by SA_RS06765 or SA_RS04925. Rhea 28903, 28904; MetaNetX MNXR97135.
- Phosphoenolpyruvate [cytosol] + Trehalose [extracellular space] -> Pyruvate [cytosol] + Alpha,alpha'-Trehalose 6-phosphate [cytosol]. Trehalose transport via PEP:Pyr PTS (EC 2.7.1.69), encoded by SA_RS02460. MetaNetX MNXR104931.
- ATP [cytosol] + H2O [cytosol] + D-Ribose [extracellular space] -> ADP [cytosol] + H+ [cytosol] + Phosphate [cytosol] + D-Ribose [cytosol]. D-ribose transport via ABC system (EC 3.6.3.17), encoded by SA_RS01530 and SA_RS01525. Rhea 29904, 29905; MetaNetX MNXR104034.
- D-Glucose [extracellular space] + Phosphoenolpyruvate [cytosol] -> D-Glucose 6-phosphate [cytosol] + Pyruvate [cytosol]. D-glucose transport via PEP:Pyr PTS, encoded by SA_RS07120 and SA_RS01095 and (SA_RS13335 or SA_RS01375). MetaNetX MNXR100237.
- ATP [cytosol] + Glycerol 3-phosphate [extracellular space] + H2O [cytosol] -> ADP [cytosol] + Glycerol 3-phosphate [cytosol] + H+ [cytosol] + Phosphate [cytosol]. Sn-Glycerol 3-phosphate transport via ABC system (EC 3.6.3.20), encoded by SA_RS01230 and SA_RS01225 and SA_RS01215 and SA_RS01220. Rhea 21669, 21670; MetaNetX MNXR100320.
- H+ [extracellular space] + Uracil [extracellular space] -> H+ [cytosol] + Uracil [cytosol]. Uracil transport in via proton symport, encoded by SA_RS05925. Rhea 29242, 29239; MetaNetX MNXR105148.
- Urea [extracellular space] <-> Urea [cytosol]. Urea transport via facilitate diffusion, encoded by SA_RS06440 or SA_RS11960. Rhea 32802, 32799; MetaNetX MNXR105156.
- Xanthine [extracellular space] <-> Xanthine [cytosol]. Xanthine reversible transport, encoded by SA_RS02140. MetaNetX MNXR105226.
- H+ [extracellular space] + Xanthine [extracellular space] -> H+ [cytosol] + Xanthine [cytosol]. Xanthine transport in via proton symport, encoded by SA_RS02140. Rhea 29663, 29665; MetaNetX MNXR105227.
- ATP [cytosol] + Glycine betaine [extracellular space] + H2O [cytosol] -> ADP [cytosol] + Glycine betaine [cytosol] + H+ [cytosol] + Phosphate [cytosol]. Glycine betaine transport via ABC system, encoded by (SA_RS12845 and SA_RS12835 and SA_RS12840 and SA_RS12830) or (SA_RS03860 and SA_RS03855). Rhea 32784, 32785; MetaNetX MNXR100314.
- ATP [cytosol] + L-Carnitine [extracellular space] + H2O [cytosol] -> ADP [cytosol] + L-Carnitine [cytosol] + H+ [cytosol] + Phosphate [cytosol]. L-carnitine transport via ABC system, encoded by (SA_RS12845 and SA_RS12835 and SA_RS12840 and SA_RS12830) or (SA_RS03860 and SA_RS03855). Rhea 38719, 38722; MetaNetX MNXR96905.
- ATP [cytosol] + H2O [cytosol] + Potassium [extracellular space] -> ADP [cytosol] + H+ [cytosol] + Potassium [cytosol] + Phosphate [cytosol]. Potassium ABC transporter (EC 3.6.3.10, 3.6.3.12), encoded by (SA_RS00490 or SA_RS10820) and (SA_RS10810 or KdpC(SCCmec) [SA0071]) and (SA_RS00495 or SA_RS10815). Rhea 16777, 16778; MetaNetX MNXR100657.
- H+ [extracellular space] + Potassium [extracellular space] <-> H+ [cytosol] + Potassium [cytosol]. Potassium reversible transport  via proton symport, encoded by SA_RS05320. Rhea 28490, 28493; MetaNetX MNXR100951.
- Potassium [cytosol] + Ammonium [extracellular space] -> Potassium [extracellular space] + Ammonium [cytosol]. Ammonium transport out via K+ antiport, encoded by SA_RS10610. MetaNetX MNXR101952.

Genes: SA_RS03085, SA_RS13805, SA_RS08720, SA_RS05255, SA_RS05250, SA_RS14170, SA_RS14165, cbiO, SA2020, SA_RS11615, SA_RS14220, SA_RS01745, SA_RS03445, SA_RS02820, SA2227, SA_RS12780, SA_RS08555, SA_RS06765, SA_RS04925, SA_RS13435, SA_RS13780, SA_RS12845, SA_RS12835, SA_RS12840, SA_RS12830, SA_RS03860, SA_RS03855, SA_RS01400, SA_RS01395, gatC, SA_RS12470, glnQ, SA_RS09465, SA_RS12265, SA_RS01865, SA_RS11445, SA_RS06725, SA_RS07035, SA_RS01075, SA_RS01230, SA_RS01225, SA_RS01215, SA_RS01220, SA_RS00490, SA_RS10820, SA_RS10810, KdpC(SCCmec), SA_RS00495, SA_RS10815, SA_RS05320, SA_RS03355, SA_RS04610, SA_RS04625, SA_RS03340, SA_RS03350, SA_RS04615, SA_RS03365, SA_RS04600, SA_RS03345, SA_RS04620, SA_RS04630, SA_RS04605, SA_RS03360, SA_RS11470, SA_RS11475, SA_RS12785, SA_RS03370, SA_RS04585, SA_RS12170, SA_RS12035, SA_RS06640, SA_RS08475, SA_RS10610, SA_RS01340, SA_RS01345, SA_RS01335, SA_RS14235, SA_RS12490, SA_RS00660, SA_RS06920, SA_RS06930, SA_RS06925, SA_RS06935, SA_RS12380, SA_RS00685, SA_RS09865, SA_RS05410, SA_RS12440, SA_RS11920, SA_RS11925, SA_RS11915, SA_RS12580, SA_RS07835, SA_RS07830, SA_RS03380, SA_RS03385, SA_RS03390, SA_RS01495, SA_RS05395, SA_RS05385, SA_RS05390, SA_RS05380, SA_RS12445, SA_RS02460, SA_RS01530, SA_RS01525, SA_RS07120, SA_RS01095, SA_RS13335, SA_RS01375, SA_RS05925, SA_RS06440, SA_RS11960, SA_RS02140